Enzyme: MAP4K3
Organism: Homo sapiens
Modification: phosphorylation
Protein name: Mitogen-activated protein kinase kinase kinase kinase 3

Substrates and sites (the sources may list a subunit or partner of the modifying enzyme):
IQGAP1: Ser480 [PhosphoSite, REACH, SIGNOR, Sparser; PMID 31431460, 31640697]
MAP4K3: Ser170 [PhosphoSite, SIGNOR; PMID 20227368]
PRKCQ: Thr538 [HPRD, PhosphoSite, REACH, SIGNOR, phosphoELM; PMID 21983831, 22330070, 22798961, 27343552]
TFEB: Ser3 [PhosphoSite, REACH, RLIMS-P, Sparser; PMID 29507340, 30092616, 31640697, 32662822, 33981707]